Npr2 mouse PMID:31220449
Organism: Mus musculus
Type: Gene Ontology causal activity model
Gene products: Npr2

Activities:
1. activity of Npr2 [PMID 31220449]
   part of: renal system development [PMID 31220449]

2. activity of Npr2 [PMID 31220449]
   part of: response to salt [PMID 31220449]

3. activity of Npr2 [PMID 31220449]
   part of: response to wounding [PMID 31220449]